Organism: Staphylococcus aureus subsp. aureus USA300_TCH1516
Source: Abasy Atlas

Targets (25):
- USA300HOU_0669, iron (Fe3+) ABC transporter membrane protein
- USA300HOU_0668, iron (Fe3+) ABC transporter ATP-binding protein
- Sauraur_010100013813, iron (Fe3+) ABC superfamily ATP binding cassette transporter, membrane protein
- Sauraur_010100013818, ferrichrome transport permease
- USA300HOU_0821, extracellular matrix protein-binding protein
- Sauraur_010100005157, hypothetical protein
- USA300HOU_1720, cell wall surface anchored protein
- Sauraur_010100000159, iron (Fe3+) ABC superfamily ATP binding cassette transporter, membrane protein
- Sauraur_010100004332, LPXTG cell wall surface anchor protein
- Sauraur_010100001863, map protein, programmed frameshift
- Sauraur_010100013808, iron (Fe3+) ABC superfamily ATP binding cassette transporter, ABC protein
- isdA (USA300HOU_1064), iron (Fe2+)-regulated surface determinant protein IsdA
- Sauraur_010100000154, siderophore transport protein
- USA300HOU_0124, iron (Fe3+) ABC transporter membrane protein
- USA300HOU_0125, iron (Fe3+) ABC transporter membrane protein
- USA300HOU_0759, iron (Fe+3) ABC transporter membrane protein
- USA300HOU_2172, major facilitator transporter
- USA300HOU_0670, iron (Fe3+) ABC transporter membrane protein
- Sauraur_010100006998, extracellular matrix protein-binding protein
- Sauraur_010100009561, MFS family major facilitator transporter
- USA300HOU_1942, cell surface protein MapW2
- USA300HOU_0126, iron (Fe3+) ABC transporter binding protein
- Sauraur_010100000149, lipoprotein
- Sauraur_010100012324, putative ferrichrome-binding lipoprotein precursor
- USA300HOU_2266, iron (Fe+3) ABC transporter binding protein

Regulon: Sauraur_010100000689 regulon
